A drug

Properties
* Formula: C14H20N2O3
* Exact mass: 264.1474
* Mol weight: 264.32

Efficacy
* Analgesic, Antipyretic

Targets
* PTGS1 (COX1)
* PTGS2 (COX2)

Pathways of the targets
* Arachidonic acid metabolism (hsa00590)

Class
* Anti-inflammatory
* DG01981  Anilide derivative, anti-inflammatory

This drug is Propacetamol (INN).
KEGG drug D07294

Classification
* Anatomical Therapeutic Chemical (ATC) classification > N NERVOUS SYSTEM > N02 ANALGESICS > N02B OTHER ANALGESICS AND ANTIPYRETICS > N02BE Anilides > N02BE05 Propacetamol
* Drug groups > Anti-inflammatory > DG01981  Anilide derivative, anti-inflammatory > DG00828  Propacetamol
* Target-based classification of drugs > Enzymes > Oxidoreductases (EC1) > Prostaglandin synthase > PTGS1 (COX1)
* Target-based classification of drugs > Enzymes > Oxidoreductases (EC1) > Prostaglandin synthase > PTGS2 (COX2)
* Prodrugs [br08324.html]

Comment
* Aniline derivative
* Active form of prodrug: Acetaminophen
* ATC code: N02BE05
* Chemical structure group: DG00828

Cross-references
* CAS: 66532-85-2
* PubChem: 51091631
* LigandBox: D07294
* J-GLOBAL: J32.504J
